Organism: Homo sapiens

Components:
1. 25-hydroxycholesterol (CHEBI:42977)
2. the complex SREBP-SCAP transcription regulator complex, SREBF2 variant (CPX-25721)
3. INSIG2 (Insulin-induced gene 2 protein, UniProt Q9Y5U4)

All protein subunits: INSIG2, SCAP, SREBF2
PDB structures: 7ETW, 6M49
EMDB maps: EMD-31303, EMD-30074
Evidence: biological system reconstruction evidence based on inference from background scientific knowledge used in manual assertion (ECO:0005547)
References: PMID 28841344, PMID 12202038, PMID 33446483

Complex: SREBP-SCAP-INSIG sequestering complex, INSIG2-SREBF2 variant
Complex Portal accession: CPX-25748

When the cell is enriched with cholesterol, the SREBP2-SCAP complex (CPX-25721) is anchored in the endoplasmic reticulum (ER) by the formation of this complex. The association between SCAP and INSIG requires oxysterols such as 25-hydroxycholesterol or, less favorably, cholesterol Under conditions of low sterols, INSIG-SCAP disassociate and the SREBP-SCAP complex is translocated by COPII (CPX-2360)-coated vesicles from the ER to the Golgi where SREBF2 is proteolytically cleaved and freed from the membrane to activate the transcription of genes involved in cholesterol biosynthesis. is ubiquitously expressed at a low level in cells and may act as the regulator of SCAP/SREBP pathway at the basal level.

Properties: The N terminus of SCAP contains eight transmembrane helices connected by four small hydrophilic loops and three large loops. Helices 2-6 form a sterol-sensing domain. S4 (345-365) is comprised of two half helices which accomodates sterol binding. The sterol then stabilizes the unwound conformation of SCAP-S4 that enables INSIG binding. Loop 1 and loop 7 interact with each other in the absence of oxysterol but separate when this binds. The conformation of SCAP in the presence of oxysterols prevents the 'MELADL' motif (447-452) from being recognized by COPII vesicles for trafficking to the Golgi.

Gene Ontology: regulation of transcription by RNA polymerase II (GO:0006357); cholesterol metabolic process (GO:0008203); endoplasmic reticulum membrane (GO:0005789); SREBP-SCAP-Insig complex (GO:0032937); protein sequestering activity (GO:0140311)